Virtual Cell model, repository virtualcell/vcdb: Brown et al 2011 Purkinje 3D Spine - Spinocerebellar Ataxia study (part 2 of 2)

cloned from 'Brown et al 2010 3D spine' owned by user Sensation
Clusters at PSD: 2x, 4x, 10x global concentration


Distribution within PSD:-

Reasoning 1. Molecules (receptors,R and ion channels,IC) homogenously expressed in PSD: high concentration, small space between PSD and SER enough to localize activity.

Lateral: mGLUR/PLC activation/IP3 pulses, AMPAR, Voltage-gated calcium channels
Central: mGLUR/PLC activation/IP3 pulses, AMPAR, Voltage-gated calcium channels

Reasoning 2. All ion channels at central PSD; signalling receptors at lateral PSD: immediate changes in electrophysiology that will take time to propagate to the soma. Immediate depolarization will then open VGCC allowing calcium to rush into the PSD compartment. This calcium diffuses to the lateral PSD, where it binds IP3R1, synergizing calcium release from the SER. BK channles in the central PSD can 'immediately' turn off the calcium influx. Having BK channels in the central PSD allows for immediate activation of BK by calcium, without depending on diffusion into the lateral PSD.

Lateral: mGLUR/PLC activation/IP3 pulses
Central: AMPAR, Voltage-gated ion channels

Reasoning 3. Signalling molecules at the lateral PSD, AMPAR and VGCCs at the central PSD, BK at the lateral PSD: ...calcium can diffuse from the central PSD into the lateral PSD to facilitiate activation of BK by IP3R1-mediated calcium as well (or calcium flux from the SER as well).

Lateral: mGLUR/PLC activation/IP3 pulses, BK channel
Central: AMPAR, Voltage-gated calcium channels

Reasoning 4. AMPAR at the central PSD, signalling molecules and all voltage-gated channels at the lateral PSD: Depolarization...spreads quickly to the lateral PSD, activates calcium in close proximity (perhaps physically tethered next to the BK channels).

Lateral: mGLUR/PLC activation/IP3 pulses, Voltage-gated ion channels
Central: AMPAR

Note that: 
a. if Homer 3 is enriched at the lateral PSD, then mGluR activaty and IP3R1 activity may be enriched at the lateral PSD.
b. calcium rushing in from outside the cell may give greater concentration than calcium released from the ER. So more calcium from outside can diffuse to lateral PSD to meet BK channels there.)
c. the calcium ATPase (drive pump) may localize in signaling complexes with mGluR and IP3R1!



CHANGE PIP2 BOUND AND SINK IN ALL MODELS WHERE I DO NOT RETAIN THE DEFAULT INITIAL VALUES.

32. KhhGate_m_spine: (nothing) => mKhh_SM [SM]
   modifiers: CentralPSD [SM], LateralPSD [SM]
   rate = ((1000.0 * CentralPSD * CentralOnKchannels * CentralKchannelsSize * spineElectrophysiolon * stim * (mKhh_infin - mKhh_SM) / tau_mKhh) + (1000.0 * (compartmentalon + (LateralPSD * LateralOnKchannels * LateralKchannelsSize)) * spineElectrophysiolon * (mKhh_infin - mKhh_SM) / tau_mKhh))
   with tau_mKhh = (1.0 / (q10 * (alpha_mKhh + beta_mKhh))) molecules.um-2.s-1, mKhh_infin = (alpha_mKhh / (alpha_mKhh + beta_mKhh)) molecules.um-2, beta_mKhh = (0.125 * exp( - (0.0125 * (65.0 + Voltage_SM)))), alpha_mKhh = (0.01 * ((10.0 * (abs( - (0.1 * (55.0 + Voltage_SM))) < 1.0E-6) * (1.0 + (0.05 * (55.0 + Voltage_SM)))) - ((abs( - (0.1 * (55.0 + Voltage_SM))) > 1.0E-6) * (55.0 + Voltage_SM) / ( - 1.0 + exp( - (0.1 * (55.0 + Voltage_SM)))))))
   in SM
33. PIP2_hyd: Phosphatidylinositolbisphosphate <=> Diacylglycerol + IP3_spine [spine]
   modifier: 1-Phosphatidylinositol-4,5-bisphosphate phosphodiesterase (raises the rate)
   rate = (PIP2hydon * k_PIP2hyd * PIP2_SM * PLC_act_SM)
   with k_PIP2hyd = 1.188 um2.molecules-1.s-1
   in SM
34. IP3_diffusionThroughSpineNeck: IP3_spine [spine] => (nothing)
   modifier: spinederriere [spine]
   rate = (IP3DiffusionThroughNeckOn * spinederriere * (IP3out - IP3in))
   with IP3out = (0.75 * spineBiochemon * D * (IP3_spine - IP3_dendrite) * (rneck ^ 2.0) / lneck / (rspine ^ 3.0)), IP3in = (spineBiochemon * D * (rneck ^ 2.0) * (IP3_dendrite - IP3_spine) / lneck / (r_dendrite ^ 2.0) / l_dendrite), D = 283 um2.s-1
   in spine
35. D28kB_diffusionThroughSpineNeck: D28kB_spine [spine] => (nothing)
   modifier: spinederriere [spine] (raises the rate)
   rate = (spinederriere * ((0.75 * spineBiochemon * D * (D28kB_spine - D28kB_dendrite) * (rneck ^ 2.0) / lneck / (rspine ^ 3.0)) - (spineBiochemon * D * (rneck ^ 2.0) * (D28kB_dendrite - D28kB_spine) / lneck / (r_dendrite ^ 2.0) / l_dendrite)))
   with D28kB_dendrite = 0, D = 28 um2.s-1
   in spine
36. CaEGate_h_spine: (nothing) => hCaE_SM [SM]
   modifiers: CentralPSD [SM], LateralPSD [SM], Edge [spine]
   rate = ((1000.0 * CentralPSD * CentralOnCachannels * CentralCachannelsSize * spineElectrophysiolon * stim * (hCaE_infin - hCaE_SM) / tau_hCaE) + (1000.0 * (compartmentalon + (LateralPSD * LateralOnCachannels * LateralCachannelsSize) + (Edge * EdgeIP3productionSize * EdgeOnmGluRIP3production)) * spineElectrophysiolon * stim * (hCaE_infin - hCaE_SM) / tau_hCaE))
   with tau_hCaE = (10.0 / (q10 * (alpha_hCaE + beta_hCaE))) molecules.um-2.s-1, hCaE_infin = (alpha_hCaE / (alpha_hCaE + beta_hCaE)) molecules.um-2, beta_hCaE = (E / (F + exp(((G + Voltage_SM) / H)))), alpha_hCaE = (A / (B + exp(((C + Voltage_SM) / D)))), A = 0.0025, B = 1 1, C = 32 mV, D = 8 mV, F = 1 1, G = 42 mV, H = -10 mV, E = 0.19
   in SM
37. CaTGate_m_spine: (nothing) => mCaT_SM [SM]
   modifiers: CentralPSD [SM], LateralPSD [SM], Edge [spine]
   rate = ((1000.0 * CentralPSD * CentralOnCachannels * CentralCachannelsSize * spineElectrophysiolon * stim * (mCaT_infin - mCaT_SM) / tau_mCaT) + (1000.0 * (compartmentalon + (LateralPSD * LateralOnCachannels * LateralCachannelsSize) + (Edge * EdgeIP3productionSize * EdgeOnmGluRIP3production)) * spineElectrophysiolon * stim * (mCaT_infin - mCaT_SM) / tau_mCaT))
   with mCaT_infin = (alpha_mCaT / (alpha_mCaT + beta_mCaT)) molecules.um-2, tau_mCaT = (1.0 / (q10 * (alpha_mCaT + beta_mCaT))) molecules.um-2.s-1, beta_mCaT = (E / (F + exp(((G + Voltage_SM) / H)))), alpha_mCaT = (A / (B + exp(((C + Voltage_SM) / D)))), A = 2.6, B = 1 1, C = 21 1, D = -8 1, F = 1 1, G = 40 1, H = 4 1, E = 0.18
   in SM
38. CG_diffusionThroughSpineNeck: CG_spine [spine] => (nothing)
   modifier: spinederriere [spine] (raises the rate)
   rate = (spinederriere * ((0.75 * spineBiochemon * D * (CG_spine - CG_dendrite) * (rneck ^ 2.0) / lneck / (rspine ^ 3.0)) - (spineBiochemon * D * (rneck ^ 2.0) * (CG_dendrite - CG_spine) / lneck / (r_dendrite ^ 2.0) / l_dendrite)))
   with D = 15 um2.s-1, CG_dendrite = 1
   in spine
39. CGbinding: Ca_spine [spine] + CG_spine [spine] <=> CGB_spine [spine]
   rate = (((Kf * Ca_spine) * CG_spine) - (Kr * CGB_spine))
   with Kf = (1000.0 * CGbindingon * spineBiochemon) s-1.uM-1, Kr = (19000.0 * CGbindingon * spineBiochemon) s-1
   in spine
40. KC3Gate_z_spine: (nothing) => zKC3_SM [SM]
   modifiers: CentralPSD [SM], LateralPSD [SM], Edge [spine], Ca_spine [spine]
   rate = ((1000.0 * CentralPSD * CentralOnKchannels * CentralKchannelsSize * spineElectrophysiolon * (zKC3_infin - zKC3_SM) / tau_zKC3) + (1000.0 * (compartmentalon + (LateralPSD * LateralOnKchannels * LateralKchannelsSize) + (Edge * EdgeIP3productionSize * EdgeOnmGluRIP3production)) * spineElectrophysiolon * (zKC3_infin - zKC3_SM) / tau_zKC3))
   with zKC3_infin = (1.0 / (1.0 + alpha_zKC3)) molecules.um-2, alpha_zKC3 = (alphanum / Ca_spine) 1.0E-12 m2.item-1
   in SM
41. KC3Gate_m_spine: (nothing) => mKC3_SM [SM]
   modifiers: CentralPSD [SM], LateralPSD [SM], Edge [spine]
   rate = ((1000.0 * CentralPSD * CentralOnKchannels * CentralKchannelsSize * spineElectrophysiolon * (mKC3_infin - mKC3_SM) / tau_mKC3) + (1000.0 * (compartmentalon + (LateralPSD * LateralOnKchannels * LateralKchannelsSize) + (Edge * EdgeIP3productionSize * EdgeOnmGluRIP3production)) * spineElectrophysiolon * (mKC3_infin - mKC3_SM) / tau_mKC3))
   with mKC3_infin = (7.5 / (7.5 + beta_mKC3)) molecules.um-2, tau_mKC3 = (1.0 / (7.5 + beta_mKC3)) molecules.um-2.s-1, beta_mKC3 = (E / (F + exp(((G + Voltage_SM) / H)))) 1.0E-12 m2.item-1, F = 0 1, G = -35 1, H = 14.9 1, E = 0.11 1.0E-12 m2.s.item-1
   in SM
42. CaP2_spine: Ca_Extracellular [Extracellular] <=> Ca_spine [spine]
   modifiers: CentralPSD [SM], LateralPSD [SM], Edge [spine], mCaP2_SM [SM]
   rate = 0.0
   with carrierValence = 2 1, C = (((CentralPSD * CentralOnCachannels * CentralCachannelsSize) + compartmentalon + (LateralPSD * LateralOnCachannels * LateralCachannelsSize) + (Edge * EdgeIP3productionSize * EdgeOnmGluRIP3production)) * spineElectrophysiolon * gCaP2) nS.um-2, gCaP2 = (gCaP2max * mCaP2_SM) nS.um-2
   in SM
43. KD_spine: K_Extracellular [Extracellular] <=> K_spine [spine]
   modifiers: CentralPSD [SM], LateralPSD [SM], mKD_SM [SM], hKD_SM [SM]
   rate = 0.0
   with carrierValence = 0 1, gKD = (gKDmax * mKD_SM * hKD_SM) nS.um-2
   in SM
44. KM_spine: K_Extracellular [Extracellular] <=> K_spine [spine]
   modifiers: CentralPSD [SM], LateralPSD [SM], mKM_SM [SM]
   rate = 0.0
   with carrierValence = 0 1, gKM = (gKMmax * mKM_SM) nS.um-2
   in SM
45. CaT_spine: Ca_Extracellular [Extracellular] <=> Ca_spine [spine]
   modifiers: CentralPSD [SM], LateralPSD [SM], Edge [spine], mCaT_SM [SM], hCaT_SM [SM]
   rate = 0.0
   with carrierValence = 1 1, C = (((CentralPSD * CentralOnCachannels * CentralCachannelsSize) + compartmentalon + (LateralPSD * LateralOnCachannels * LateralCachannelsSize) + (Edge * EdgeIP3productionSize * EdgeOnmGluRIP3production)) * spineElectrophysiolon * gCaT) nS.um-2, gCaT = (gCaTmax * mCaT_SM * hCaT_SM) nS.um-2
   in SM
46. IP3R_flux: Ca_spine [spine] <=> Ca_ER_spine [ER_spine]
   modifiers: h_ER_SM [ER_SM], IP3_spine [spine], DistributedER [ER_SM]
   rate = - (spineBiochemon * Jmax2 * (1.0 - (Ca_spine / Ca_ER_spine)) * pow((h_ER_SM * IP3_spine * Ca_spine / (IP3_spine + dI) / (Ca_spine + Kact)),3.0) * DistributedER)
   in ER_SM
47. K23_spine: K_Extracellular [Extracellular] <=> K_spine [spine]
   modifiers: CentralPSD [SM], LateralPSD [SM], Edge [spine], mK23_SM [SM], zK23_SM [SM]
   rate = 0.0
   with carrierValence = 0 1, gK23 = (gK23max * mK23_SM * (CaAffectKoff + (CaAffectKon * (zK23_SM ^ 2.0)))) nS.um-2
   in SM
48. CaE_spine: Ca_Extracellular [Extracellular] <=> Ca_spine [spine]
   modifiers: CentralPSD [SM], LateralPSD [SM], Edge [spine], mCaE_SM [SM], hCaE_SM [SM]
   rate = 0.0
   with carrierValence = 2 1, C = (((CentralPSD * CentralOnCachannels * CentralCachannelsSize) + compartmentalon + (LateralPSD * LateralOnCachannels * LateralCachannelsSize) + (Edge * EdgeIP3productionSize * EdgeOnmGluRIP3production)) * spineElectrophysiolon * gCaE) nS.um-2, gCaE = (gCaEmax * mCaE_SM * hCaE_SM) nS.um-2
   in SM
49. CF-induced Calcium Influx: Ca_Extracellular [Extracellular] <=> Ca_spine [spine]
   modifiers: CentralPSD [SM], LateralPSD [SM]
   rate = ((CentralPSD * CentralOnCFinducedCainflux * spineBiochemon * Jch * (t > t1) * (t < t2) * (Ca_Extracellular - Ca_spine)) + ((compartmentalon + (LateralPSD * LateralOnCFinducedCainflux)) * spineBiochemon * Jch * (t > t1) * (t < t2) * (Ca_Extracellular - Ca_spine)))
   with t1 = 0.1 s, Jch = 1.51685 um.s-1, t2 = 0.105 s
   in SM
50. Leak_spine: ion_Extracellular [Extracellular] <=> ion_spine [spine]
   rate = 0.0
   with carrierValence = 0 1
   in SM
51. KA_spine: K_Extracellular [Extracellular] <=> K_spine [spine]
   modifiers: CentralPSD [SM], LateralPSD [SM], mKA_SM [SM], hKA_SM [SM]
   rate = 0.0
   with carrierValence = 0 1, gKA = (gKAmax * (mKA_SM ^ 4.0) * hKA_SM) nS.um-2
   in SM
52. JunctionalIP3R_flux: Ca_spine [spine] <=> Ca_NondistributedER [NondistributedER]
   modifiers: h_NondistributedERM [NondistributedERM], IP3_spine [spine]
   rate = - (sERcylinderson * spineBiochemon * Jmax2 * (1.0 - (Ca_spine / Ca_NondistributedER)) * pow((h_NondistributedERM * IP3_spine * Ca_spine / (IP3_spine + dI) / (Ca_spine + Kact)),3.0))
   in NondistributedERM
53. Khh_spine: K_Extracellular [Extracellular] <=> K_spine [spine]
   modifiers: CentralPSD [SM], LateralPSD [SM], mKhh_SM [SM]
   rate = 0.0
   with carrierValence = 0 1, gKhh = (gKhhmax * (mKhh_SM ^ 4.0)) nS.um-2
   in SM
54. drive_pump_spine: Ca_Extracellular [Extracellular] <=> Ca_spine [spine]
   modifiers: CentralPSD [SM], LateralPSD [SM]
   rate = - (Ca_spine * kt * spineElectrophysiolon * ((CentralPSD * CentralOnCaPump * CentralCaPumpSize) + (LateralPSD * LateralOnCaPump * LateralCaPumpSize) + compartmentalon) / (Ca_spine + kd))
   in SM
55. drive_channel_spine: Ca_Extracellular [Extracellular] <=> Ca_spine [spine]
   modifiers: CentralPSD [SM], LateralPSD [SM], mCaT_SM [SM], hCaT_SM [SM], mCaP2_SM [SM], mCaE_SM [SM], hCaE_SM [SM]
   rate = ((ICa_shell > 0.0) * ((CentralPSD * CentralOnCachannels * CentralCachannelsSize) + (LateralPSD * LateralOnCachannels * LateralCachannelsSize) + compartmentalon) * spineElectrophysiolon * (ICa_shell + Iexch_SM) / (2.0 * _F_nmol_))
   with ICa_shell = (C * ((log((Ca_Extracellular / Ca_spine)) * _R_ * _T_ / (2.0 * _F_)) - Voltage_SM)) pA.um-2, Iexch_SM = (((Ca_Extracellular * c1 * exp((E1 * Voltage_SM))) - (Ca_spine * c2 * exp( - (Voltage_SM * E2)))) * k * unitscale) pA.um-2, C = (gCaE + gCaT + gCaP2), gCaT = (gCaTmax * mCaT_SM * hCaT_SM), gCaP2 = (gCaP2max * mCaP2_SM), gCaE = (gCaEmax * mCaE_SM * hCaE_SM)
   in SM
56. KC3_spine: K_Extracellular [Extracellular] <=> K_spine [spine]
   modifiers: CentralPSD [SM], LateralPSD [SM], Edge [spine], mKC3_SM [SM], zKC3_SM [SM]
   rate = 0.0
   with carrierValence = 0 1, gKC3 = (gKC3max * mKC3_SM * (CaAffectKoff + (CaAffectKon * (zKC3_SM ^ 2.0)))) nS.um-2
   in SM
57. JunctionalSERCA_flux: Ca_spine [spine] <=> Ca_NondistributedER [NondistributedER]
   rate = (sERcylinderson * spineBiochemon * Ca_spine * Ca_spine / ((kP * kP) + (Ca_spine * Ca_spine)))
   in NondistributedERM
58. ER_leak_flux: Ca_spine [spine] <=> Ca_ER_spine [ER_spine]
   modifier: DistributedER [ER_SM]
   rate = - (spineBiochemon * vL * (1.0 - (Ca_spine / Ca_ER_spine)) * DistributedER)
   in ER_SM
59. JunctionalER_leak_flux: Ca_spine [spine] <=> Ca_NondistributedER [NondistributedER]
   rate = - (sERcylinderson * spineBiochemon * vL * (1.0 - (Ca_spine / Ca_NondistributedER)))
   in NondistributedERM
60. SERCA_flux: Ca_spine [spine] <=> Ca_ER_spine [ER_spine]
   modifier: DistributedER [ER_SM] (raises the rate)
   rate = (DistributedER * spineBiochemon * vP * Ca_spine * Ca_spine / ((kP * kP) + (Ca_spine * Ca_spine)))
   in ER_SM
61. Na-Ca Exchanger_nacaexch.mod: Ca_Extracellular [Extracellular] <=> Ca_spine [spine]
   rate = 0.0
   with carrierValence = 0 1, ica = iexch pA.um-2, i = - (iexch * s) pA.um-2, iexch = (((Ca_Extracellular * c1 * exp((E1 * Voltage_SM))) - (Ca_spine * c2 * exp( - (Voltage_SM * E2)))) * k * unitscale) pA.um-2
   in SM

Parameters
spineElectrophysiolon = 1 1; stim = 1 1.0E12 item.m-2.s-2; q10 = (3.0 ^ (0.1 * ( - 37.0 + celcius))); tau_zKC3 = 10 molecules.um-2.s-1; basalCasubtracton = 1 molecules.um-2.uM-1; Ca_basal = 0.04 uM; tau_zK23 = 10 molecules.um-2.s-1; VKA = -85 mV; gKAmax = 0.8 1.0E-57 A2.m6.s3.item-5.kg-1; VKD = -85 mV; gKDmax = 0.9 1.0E-21 A2.s3.item-2.kg-1; VKC3 = -85 mV
gKC3max = 0.6 1.0E-33 A2.m2.s3.item-3.kg-1; VK23 = -85 mV; gK23max = 0.0039 1.0E-33 A2.m2.s3.item-3.kg-1; VKM = -85 mV; gKMmax = 0.0001 1.0E-9 A2.s3.item-1.kg-1.m-2; Vkhh = -85 mV; gKhhmax = 0.006 1.0E-45 A2.m4.s3.item-4.kg-1; spineBiochemon = 1 1; VCaT = 135 mV; gCaTmax = 0.015; VCaE = 135 mV; gCaEmax = 0.08 1.0E-21 A2.s3.item-2.kg-1
VCaP2 = 135 mV; gCaP2max = 0.04 1.0E-9 A2.s3.item-1.kg-1.m-2; E = -10 mV; Vrest = -67.7 mV; gmax = 1.3 nS; gL = 0.0021 nS.um-2; VL = -80 mV; IP3_basal = 0.16 uM; LateralIP3Rsize = 1 1; CentralIP3Rsize = 1 1; LateralKchannelsSize = 1 1; CentralKchannelsSize = 1 1
CentralCachannelsSize = 1 1; LateralCachannelsSize = 1 1; CentralAMPARsize = 1 1; LateralAMPARsize = 1 1; CentralOnKchannels = 0 1.0E-12 m2.item-1; LateralOnKchannels = 0 1.0E-12 m2.item-1; CentralOnCachannels = 0 1.0E-12 m2.item-1; LateralOnCachannels = 0 1.0E-12 m2.item-1; CentralOnCFinducedCainflux = 0 1.0E-12 m2.item-1; CentralOnJunctionalER = 0 1.0E-12 m2.item-1; LateralOnJunctionalER = 0 1.0E-12 m2.item-1; LateralOnCFinducedCainflux = 0 1.0E-12 m2.item-1
celcius = 37; LateralIP3productionSize = 1 1; LateralOnmGluRIP3production = 0 1.0E-12 m2.item-1; VolumeSpine = 0.09697; VolumeShell = 0.0145189 um3; kd = 0.04 uM; Ica_shell_ON = 1; CentralCaPumpSize = 1; LateralCaPumpSize = 1; CentralOnCaPump = 0; LateralOnCaPump = 0; r_dendrite = 1
Ca_dendrite = 0.045 uM; l_dendrite = 27.9812; CentralIP3productionSize = 1 1; CentralOnmGluRIP3production = 0 1.0E-12 m2.item-1; IP3_dendrite = 0.16; IP3DiffusionThroughNeckOn = 1; compartmentalon = 0 1; Ca_inf = 0.045 uM; taur = 0.002 s; junctionalbufferon = 1 uM-1.s-1; distributedbufferon = 1 uM-1.s-1; Ca_ER_dendrite = 400
CaERspineNeckdiffusionON = 0; compartmentaljunctionalON = 0 1; CaERexchangeON = 0; EdgeOnmGluRIP3production = 0; EdgeIP3productionSize = 1; rneck = 0.1; lneck = 0.66; rspine = 0.288; CentralOnmGluRIP3production1 = 1; LateralOnmGluRIP3production1 = 1 1.0E-12 m2.item-1; EdgeOnmGluRIP3production1 = 1; PIP2border = 0.13
PIP2_PSD = 17671.8; PIP2_elsewhere = 496.8; sinkon = 0; PIP2hydon = 1 1; pulseprodon = 0 1; PIP2diffPSD = 1; PIP2diffelsewhere = 1; size = 0.03 molecules.um-2.s-1; Dcrowded_Ca = 159 1; Dcrowded_IP3 = 202 1; CGbindingon = 1 uM-1.s-1; ysERinhead = 0.303 um
volfractjunctER = 0.03; volfractnonjunctER = 0.12; PIP2bound = 36003; PIP2sink = (Krsinkbindsize * PIP2bound / Kfsinkbindsize / PIP2_SM); defaulton = 1 1; PIP2affecton = 0 1.0E-12 m2.item-1; Calciumbuffon = 0 1; PIP2Regulate = (2.5E-4 * PIP2_SM) molecules.um-2; alphanum = 400 uM.um2.molecules-1; alphanum2 = 20 uM.um2.molecules-1; Kfsinkbindsize = 0.003; Krsinkbindsize = 1
CaAffectKon = 1 1; CaAffectKoff = 0 1.0E24 item2.m-4; sERcylinders = 0 molecules.um-2; sERcylinderson = 0 molecules.um-2; vL = 0.12396 uM.um3.molecules-1.s-1; Jmax2 = 21000 1.0E-57 m6.mol.item-4.s-1; dI = 20 uM; Kact = 0.3 uM; vP = 3.75 uM.um3.molecules-1.s-1; kP = 0.27; Kinh = 0.2 uM; Kon = 2.7 molecules.um-2.uM-1.s-1
s = 1 1; c1 = (Na_intracellular ^ 3.0) 1.0E-9 mol3.m-9; E1 = 0.0131538 1; c2 = (Na_extracellular ^ 3.0) 1.0E-9 mol3.m-9; E2 = 0.0255331 1; k = 9.355e-07 1.0E12 A.m10.mol-4; kglobaladjust = 1; unitscale = 1e-11; Na_intracellular = 9571.04 uM; Na_extracellular = 152437 uM; kt = 40 uM.s-1